Pathway: L-tryptophan biosynthesis
Organism: Neisseria meningitidis serogroup B (strain ATCC BAA-335 / MC58)

Class: Amino-acid biosynthesis

Sub-pathway: L-tryptophan from chorismate
Step 1 of 5: Anthranilate synthase component 1, gene trpE (NMB1021), UniProt P56995, EC 4.1.3.27
  chorismate + L-glutamine = anthranilate + pyruvate + L-glutamate + H(+) [RHEA:21732]
  Cofactors: Mg(2+)
  Regulation: Feedback inhibited by tryptophan.
  Function: Part of a heterotetrameric complex that catalyzes the two-step biosynthesis of anthranilate, an intermediate in the biosynthesis of L-tryptophan. In the first step, the glutamine-binding beta subunit (TrpG) of anthranilate synthase (AS) provides the glutamine amidotransferase activity which generates ammonia as a substrate that, along with chorismate, is used in the second step, catalyzed by the large alpha subunit of AS (TrpE) to produce anthranilate. In the absence of TrpG, TrpE can synthesize anthranilate directly from chorismate and high concentrations of ammonia (By similarity).
Step 2 of 5: Anthranilate phosphoribosyltransferase, gene trpD (NMB0967), UniProt P66995, EC 2.4.2.18
  N-(5-phospho-beta-D-ribosyl)anthranilate + diphosphate = 5-phospho-alpha-D-ribose 1-diphosphate + anthranilate [RHEA:11768]
  Cofactors: Mg(2+)
  Function: Catalyzes the transfer of the phosphoribosyl group of 5-phosphorylribose-1-pyrophosphate (PRPP) to anthranilate to yield N-(5'-phosphoribosyl)-anthranilate (PRA).
  Evidence for the pathway: by sequence model
Step 3 of 5: N-(5'-phosphoribosyl)anthranilate isomerase, gene trpF (NMB0688), UniProt Q9K0C6, EC 5.3.1.24
  N-(5-phospho-beta-D-ribosyl)anthranilate = 1-(2-carboxyphenylamino)-1-deoxy-D-ribulose 5-phosphate [RHEA:21540]
  Evidence for the pathway: by sequence model
Step 4 of 5: Indole-3-glycerol phosphate synthase, gene trpC (NMB0275), UniProt Q9K192, EC 4.1.1.48
  1-(2-carboxyphenylamino)-1-deoxy-D-ribulose 5-phosphate + H(+) = (1S,2R)-1-C-(indol-3-yl)glycerol 3-phosphate + CO2 + H2O [RHEA:23476]
  Evidence for the pathway: by sequence model
Step 5 of 5: Tryptophan synthase alpha chain, gene trpA (NMB0678), UniProt Q9K0D4, EC 4.2.1.20
  (1S,2R)-1-C-(indol-3-yl)glycerol 3-phosphate + L-serine = D-glyceraldehyde 3-phosphate + L-tryptophan + H2O [RHEA:10532]
  Function: The alpha subunit is responsible for the aldol cleavage of indoleglycerol phosphate to indole and glyceraldehyde 3-phosphate.
  Evidence for the pathway: by sequence model
Step 5 of 5: Tryptophan synthase beta chain, gene trpB (NMB0699), UniProt Q9K0B5, EC 4.2.1.20
  (1S,2R)-1-C-(indol-3-yl)glycerol 3-phosphate + L-serine = D-glyceraldehyde 3-phosphate + L-tryptophan + H2O [RHEA:10532]
  Cofactors: pyridoxal 5'-phosphate
  Function: The beta subunit is responsible for the synthesis of L-tryptophan from indole and L-serine.
  Evidence for the pathway: by sequence model
